Candidate Homo sapiens genes, from OCR of the figure and alias matching: TNF, AGER, MOK, MAPK1, MAPK3, MAPK11, MAPK12, MAPK13, MAPK14, MAPK8, MAPK9, MAPK10, IARS1, IRS1, IRS2, IRS4, IL6, IL18, NFKB1, SLC2A4, AKT1, AKT2, AKT3, ACACA, BMS1, ACACB, ACSL4, PRRT2, PRKCA, PRKCB, PRKCD, PRKCE, PRKCG, PRKCH, PRKCI, PRKCQ, PRKCZ, PRKD3, PRKAA1, PRKAA2, PRKAB1, PRKAB2, PRKAG1, PRKAG2, PRKAG3

Caption: Central signaling pathways in glycolipid metabolic disorders within the diabetic ulcer microenvironment. This illustration delineates four major dysregulated pathways contributing to the metabolically toxic microenvironment that impedes diabetic ulcer healing. (1) Impaired Insulin/PI3K/Akt signaling: Hyperglycemia, free fatty acids (FFAs), and inflammation (e.g., TNF-α) induce insulin resistance via serine phosphorylation of IRS, disrupting downstream Akt activation. This leads to defective GLUT4 translocation (“cellular glucose starvation”) and unrestrained lipid synthesis. (2) Activated AGEs-RAGE axis: Persistent hyperglycemia fosters advanced glycation end products (AGEs) that engage RAGE, triggering ROS production via NOX and pro-inflammatory signaling via NF-κB. (3) Suppressed AMPK signaling: The metabolic toxicity inhibits AMPK, reducing glucose utilization and fatty acid β-oxidation while promoting lipogenesis. (4) Lipotoxicity: Elevated FFAs lead to toxic lipid species like ceramide and DAG, which exacerbate insulin resistance, mitochondrial dysfunction, and M1 macrophage polarization. These interconnected pathways collectively establish a state of energy deficit, oxidative stress, and chronic inflammation, critically undermining the healing process
Paper: Glucolipid metabolic disorders and ferroptosis in diabetic ulcers: pathogenic crossroads and therapeutic opportunities. Zaiying Yeerbao, et al. Front Endocrinol (Lausanne). 2026 Jan 28;17(NA). PMC12890650, F3
Pathway figure: Central signaling pathways in glycolipid metabolic disorders within the diabetic ulcer microenvironment
